MNXR185303: reaction in the MetaNetX namespace

Reaction: S-2-Haloacids (MNXM681241) + H2O (WATER) = S-2-Hydroxyacids1 (MNXM681242) + Halide (MNXM727919)
Not balanced or not checked.

The same reaction in each source database:
- ModelSEED rxn43682: H2O + S-2-Haloacids = H+ + Halide + S-2-Hydroxyacids1
